Curated chemical-gene interactions, Comparative Toxicogenomics Database
Organism: Canis lupus familiaris

Effects on cell and tissue processes:
- Propranolol inhibits the reaction [the compound results in increased regulation of heart rate], in Heart (PMID 6141007)
- Verapamil inhibits the reaction [the compound results in increased regulation of heart rate], in Heart (PMID 6141007)
- the compound results in increased regulation of heart rate, in Heart (PMID 6141007)

Compound: Xamoterol (MeSH D017307)
